pyrvinium
Macaca mulatta, Comparative Toxicogenomics Database, MeSH C024631

Effects on cell and tissue processes:
- pyrvinium results in decreased viral life cycle, in Kidney, Cell Line (PMID 30918074)
